Organism: Homo sapiens

Steps, following the curated links (steps without a link are placed after those that make their inputs):

Step 1: CAMKK2 phosphorylates AMPK
Equation: AMPK heterotrimer + ATP -> ADP + p-AMPK heterotrimer
Compartment: cytosol
Catalysed by: p-CAMKK2:CALM1:4xCa2+, calcium/calmodulin-dependent protein kinase activity (EC 2.7.11.17)
Activated CAMKK2 (CaMKK-beta) phosphorylates the alpha subunit of AMP-activated kinase (AMPK). The CAMKK2 target site is evolutionarily conserved in two AMPK-alpha isoforms and corresponds to threonine 183 (T183) in PRKAA1 (AMPK-alpha1) and threonine 172 (T172) in PRKAA2 (AMPK-alpha2).
Where:
  AMPK heterotrimer = complex of AMPK beta, AMPK alpha, AMPK gamma
  AMPK beta = any of PRKAB1, PRKAB2
  AMPK alpha = any of PRKAA1, PRKAA2
  AMPK gamma = any of PRKAG1, PRKAG2, PRKAG3
  p-AMPK heterotrimer = complex of p-AMPK alpha, AMPK beta, AMPK gamma
  p-AMPK alpha = any of p-T172-PRKAA2, p-T183-PRKAA1
  p-T172-PRKAA2: with O-phospho-L-threonine at 172
  p-T183-PRKAA1: with O-phospho-L-threonine at 183
  p-CAMKK2:CALM1:4xCa2+ = complex of CALM1:4xCa2+, p-CAMKK2
  CALM1:4xCa2+ = complex of 4 Ca2+, CALM1
  p-CAMKK2: with phosphorylated residue
References, PMID: 16054096
Followed by: step 3

Step 2: AMPK negatively regulates binding of MAPT to microtubules
Equation: MAPT-8 + Microtubule -> MAPT-8:Microtubule
Compartment: cytosol
Inhibited by: p-AMPK heterotrimer
AMPK-mediated phosphorylation of MAPT (Tau) interferes with binding of MAPT to the microtubules (Thornton et al. 2011).
Where:
  Microtubule = complex of 13 Microtubule protofilament
  MAPT-8:Microtubule = complex of MAPT-8, Microtubule
References, PMID: 21204788
Leads on, in another pathway, to: p-PKR dimer phosphorylates MAPT

Step 3: AMPK phosphorylates MAPT
Equation: MAPT-8 + 3 ATP -> p-S262,S356,S396-MAPT-8 + 3 ADP
Compartment: cytosol
Catalysed by: p-AMPK heterotrimer, protein serine/threonine kinase activity (EC 2.7.11.-)
AMPK, activated by CAMKK2-mediated phosphorylation, phosphorylates MAPT (Tau) on serine residues S262, S356 and S396. AMPK-mediated phosphorylation changes microtubule binding properties of MAPT and is involved in development and maintenance of dendritic spines and synaptotoxicity of beta-amyloid oligomers (Thornton et al. 2011, Mairet-Coello et al. 2013).
Where:
  p-S262,S356,S396-MAPT-8: with O-phospho-L-serine at 262, O-phospho-L-serine at 356, O-phospho-L-serine at 396
References, PMID: 23583109, 21204788

Members (10): CALM1, CAMKK2, MAPT, PRKAA1, PRKAA2, PRKAB1, PRKAB2, PRKAG1, PRKAG2, PRKAG3

Pathway: Activation of AMPK downstream of NMDARs
Reactome R-HSA-9619483; GO: chemical synaptic transmission (GO:0007268)

Part of: Post NMDA receptor activation events

Activation of NMDA receptors (NMDARs) leads to activation of AMP-activated kinase (AMPK) in a CAMKK2-dependent manner. Overactivation of CAMKK2 or AMPK in neurons can lead to dendritic spine loss and is implicated in synaptotoxicity of beta-amyloids in Alzheimer's disease (Mairet-Coello et al. 2013).
References, PMID: 23583109